Complex: Structure-specific endonulease complex
Species: Mammalia
Database: CORUM
Description: This complex is a structure-specific endonuclease responsible for the 5' incision during repair.
Synonyms: ERCC1-XPF complex
Functions: DNA repair; cellular response to DNA damage stimulus; nucleus
Disease: ERCC4 is involved in xeroderma pigmentosum group F.
Purification: affinity chromatography technologies;  molecular sieving;  cosedimentation through density gradients
Reference: PMID 8797827

Subunits (2):
- ERCC4: DNA repair endonuclease XPF
- ERCC1: DNA excision repair protein ERCC-1
